Psmd7 (MGI:MGI:1351511)
Organism: Mus musculus
Type: Gene Ontology causal activity model

Other statements:
- Psmd7 (part of proteasome regulatory particle) [PMID 20498273]